Automatic matches of the figure's words to Homo sapiens gene names (unchecked): CDC42, PAK1, CCND1, BAD
Automatic matches of the figure's words to Mus musculus gene names (unchecked): Cdc42, Pak1, Ccnd1, Bad

Caption: AZA1 inhibits activation of Rac1 and Cdc42 GTPases, shifting the balance towards cell growth inhibition and apoptosis. These effects are exerted by different mechanisms. AZA1 inhibits the PAK pathway via the cell cycle regulator Cyclin D1 and suppresses PAK and AKT activation leading to reduced BAD phosphorylation to induce pro-apoptotic activity. In addition, suppression of Rac1 and Cdc42 suppresses cancer cell migration and invasion by affecting actin polymerization and subsequent inhibition of lamellipodia and filopodia formation.
Paper: A Rac1/Cdc42 GTPase-Specific Small Molecule Inhibitor Suppresses Growth of Primary Human Prostate Cancer Xenografts and Prolongs Survival in Mice. Karin Zins, et al. PLoS One. 2013;8(9):e74924. PMC3770583, F7
Pathway figure: Rac1/Cdc42 GTPase-Specific Small Molecule Inhibitor Suppresses Growth of Primary Human Prostate Cancer Xenografts and Prolongs Survival in Mice
